Reaction: Ceramide (homo sapiens) + phosphatidylcholine(1+) = Diacylglycerol (homo sapiens) + Sm (D18:1/20:0), Sphingomyelin
Not balanced or not checked.
Compounds:
- Ceramide (homo sapiens) (MNXM1103817; biggM:crm_hs), C19H36NO3*, charge 0, SMILES [*]C(=O)N[C@@H](CO)[C@H](O)/C=C/CCCCCCCCCCCCC
- phosphatidylcholine(1+) (MNXM726687; chebi:49183), C10H19NO8P*2, charge 1, SMILES [*]C(=O)OCC(COP(=O)(O)OCC[N+](C)(C)C)OC([*])=O
- Diacylglycerol (homo sapiens) (MNXM738565; biggM:dag_hs), C47H68O5, charge 0, SMILES CCC=CC/C=C\C/C=C\C/C=C\C/C=C\CC=CCCC(=O)OC[C@H](CO)OC(=O)CC/C=C\C/C=C\C/C=C\C/C=C\C/C=C\C/C=C\CC
- Sm (D18:1/20:0), Sphingomyelin (MNXM744895; biggM:sphmyln18120_hs), C43H88N2O6P, charge 1, SMILES CCCCCCCCCCCCC/C=C/C(O)C(COP(=O)(O)OCC[N+](C)(C)C)NC(=O)CCCCCCCCCCCCCCCCCCC

The same reaction in each source database:
- BiGG: Diacylglycerol (homo sapiens) + Sm (D18:1/20:0), Sphingomyelin = Ceramide (homo sapiens) + Phosphatidylcholine (homo sapiens)

Names: Sphingomyelin Synthase, Formation of Sm (D18:1/20:0)

Source identifiers: BiGG SMS9
MetaNetX MNXR162705
